Candidate Homo sapiens genes, from OCR of the figure and alias matching: CAT, CUX1, CDH1

Caption: A positive feedback loop from Snail to Cat L to CUX1 and back to Snail drives EMT and can be inhibited by Cat L inhibitor. A positive feedback loop may exist whereby Snail overexpression may promote its own gene's transcription and lead to E-cadherin repression in part through binding of CUX1 to the Snail and E-cadherin promoters, leading to an increase in EMT, migration, and invasion in prostate and breast cancer cells. This vicious cycle can be antagonized by Z-FY-CHO.
Paper: Targeting the Nuclear Cathepsin L CCAAT Displacement Protein/Cut Homeobox Transcription Factor-Epithelial Mesenchymal Transition Pathway in Prostate and Breast Cancer Cells with the Z-FY-CHO Inhibitor. Liza J. Burton, et al. Mol Cell Biol. 2017 Mar 1;37(5):e00297-16. PMC5311241, F9
Pathway figure: A positive feedback loop from Snail to Cat L to CUX1 and back to Snail drives EMT and can be inhibited by Cat L inhibitor
